Text mining of the figure suggests these Homo sapiens genes: TLR4, TLR8, TLR9, TLR7, MAVS, TLR3, TIRAP, MYD88, TRAF6, IRF3, TYK2, STAT2

Caption: Type I interferon immune response. (a) Detection of viral infection by pathogen recognition receptors and signaling cascades resulting in the production of IFN-I. (b) IFN-I-α/β receptor (IFNAR) and activation of the JAK/STAT pathway leading to the induction of IFN-stimulated genes.
Paper: Human Type I Interferon Antiviral Effects in Respiratory and Reemerging Viral Infections. Patricio L. Acosta, et al. J Immunol Res. 2020;2020:1372494. PMC7231083, F1
Pathway figure: Type I interferon immune response
